Organism: Pseudomonas fluorescens (strain ATCC BAA-477 / NRRL B-23932 / Pf-5)

Member: Lipoprotein signal peptidase, gene lspA (PFL_5320), UniProt Q4K5U5, EC 3.4.23.36
  Release of signal peptides from bacterial membrane prolipoproteins. Hydrolyzes -Xaa-Yaa-Zaa-|-(S,diacylglyceryl)Cys-, in which Xaa is hydrophobic (preferably Leu), and Yaa (Ala or Ser) and Zaa (Gly or Ala) have small, neutral side chains.
  Location: Cell inner membrane; Multi-pass membrane protein
  Function: This protein specifically catalyzes the removal of signal peptides from prolipoproteins.
  Evidence for the pathway: by sequence model

Pathway: lipoprotein biosynthesis (signal peptide cleavage) (protein modification) in Pseudomonas fluorescens (strain ATCC BAA-477 / NRRL B-23932 / Pf-5).
